Organism: Plasmodium falciparum 3D7
Source: Malaria Parasite Metabolic Pathways (MPMP)

Proteins in the map:
- PF3D7_0102200: ring-infected erythrocyte surface antigen
- PF3D7_0104200: StAR-related lipid transfer protein
- PF3D7_0104800: apicomplexan amino acid transporter apiat8, putative
- PF3D7_0106300: calcium-transporting ATPase, ATP6
- PF3D7_0107000: centrin-1
- PF3D7_0108500: elm2 domain-containing protein, putative
- PF3D7_0109000: photosensitized INA-labeled protein PHIL1
- PF3D7_0110900: adenylate kinase-like protein 1
- PF3D7_0113900: Plasmodium exported protein (hyp8)
- PF3D7_0201900: erythrocyte membrane protein 3
- PF3D7_0202500: early transcribed membrane protein 2
- PF3D7_0204200
- PF3D7_0204700: Sugar transporter
- PF3D7_0205900: 26S proteasome regulatory subunit RPN1, putative
- PF3D7_0206200: pantothenate transporter, PAT
- PF3D7_0210000: secretory complex protein 61 gamma subunit
- PF3D7_0212100: conserved Plasmodium protein, unknown function
- PF3D7_0213100: protein SIS1
- PF3D7_0215700: DNA-directed RNA polymerase II subunit RPB2
- PF3D7_0217500: Calcium-dependent protein kinases; CDPK1
- PF3D7_0219400: ribosome associated membrane protein RAMP4, putative
- PF3D7_0219600: replication factor c subunit 1
- PF3D7_0220000: liver stage antigen 3
- PF3D7_0301700: Plasmodium exported protein, unknown function
- PF3D7_0304200: EH domain-containing protein
- PF3D7_0305700: ubiquitin-conjugating enzyme mms2, putative
- PF3D7_0306300: glutaredoxin 1
- PF3D7_0307100: 40S ribosomal protein S12, putative
- PF3D7_0307200: 60S ribosomal protein L7, putative
- PF3D7_0307500: spindle and kinetochore-associated protein 2, putative
- PF3D7_0309500: asparagine synthetase [glutamine-hydrolyzing], putative
- PF3D7_0309600: 60S acidic ribosomal protein P2
- PF3D7_0312800: 60S ribosomal protein L26, putative
- PF3D7_0314100: vesicle transport v-SNARE protein, putative
- PF3D7_0316800: 40S ribosomal protein S15A, putative
- PF3D7_0317600: 40S ribosomal protein S11, putative
- PF3D7_0318700: conserved plasmodium protein, unknown function
- PF3D7_0318900: conserved protein, unknown function
- PF3D7_0320100: protein transport protein SEC22
- PF3D7_0321400: pseudo protein kinase 1, putative
- PF3D7_0322000: peptidyl-prolyl cis-trans isomerase
- PF3D7_0322300: diacylglycerol O-acyltransferase
- PF3D7_0401800: Plasmodium exported protein (PHISTb), unknown function
- PF3D7_0402000: Plasmodium exported protein (PHISTa), unknown function
- PF3D7_0402400: Plasmodium exported protein, unknown function gametocyte exported protein 18
- PF3D7_0403800: alpha/beta hydrolase, putative
- PF3D7_0405400: pre-mRNA-processing-splicing factor 8, putative
- PF3D7_0405900: apical sushi protein
- PF3D7_0406200: parasitophorous vacuole membrane protein s16; sexual stage-specific protein s16
- PF3D7_0406700: klraq domain-containing protein, putative
- PF3D7_0413900: ubiquitin carboxyl-terminal hydrolase 13, putative
- PF3D7_0414600: acylated pleckstrin-homology domain-containing protein, putative
- PF3D7_0416800: small GTP-binding protein sar1
- PF3D7_0417400: conserved Plasmodium protein, unknown function
- PF3D7_0419600: ran-specific GTPase-activating protein 1, putative
- PF3D7_0420300: AP2 domain transcription factor
- PF3D7_0423500: glideosome associated protein with multiple membrane spans 2
- PF3D7_0423700: early transcribed membrane protein 4
- PF3D7_0424600: plasmodium exported protein (phistb)
- PF3D7_0501000: Plasmodium exported protein, unknown function
- PF3D7_0503300: serine/arginine-rich splicing factor 12
- PF3D7_0503400: actin-depolymerizing factor 1
- PF3D7_0503800: 60S ribosomal protein L31
- PF3D7_0504900: transmembrane protein tmem222, putative
- PF3D7_0505500: DNA mismatch repair protein MSH6, putative
- PF3D7_0505800: small ubiquitin-related modifier
- PF3D7_0507700: nuclear protein localization protein 4, putative
- PF3D7_0510200: peptidyl-prolyl cis-trans isomerase
- PF3D7_0510500: topoisomerase I
- PF3D7_0512000: prefoldin subunit 6
- PF3D7_0512600: ras-related protein Rab-1B
- PF3D7_0513800: ras-related protein Rab-1A
- PF3D7_0515700: glideosome-associated protein 40, putative
- PF3D7_0516700: ubiquitin carboxyl-terminal hydrolase 2, putative
- PF3D7_0516900: 60S ribosomal protein L2
- PF3D7_0517000: 60S ribosomal protein L12, putative
- PF3D7_0517300: serine/arginine-rich splicing factor 1
- PF3D7_0517400: FACT complex subunit SPT16, putative
- PF3D7_0519700: FOP domain-containing protein, putative
- PF3D7_0520900: S-adenosyl-L-homocysteine hydrolase adenosylhomocysteinase
- PF3D7_0522600: magnesium transporter NIPA, putative
- PF3D7_0523400: DnaJ protein, putative
- PF3D7_0523800: divalent metal transporter, putative
- PF3D7_0525100: acyl-CoA synthetase
- PF3D7_0527000: DNA replication licensing factor MCM3, putative
- PF3D7_0530200: phosphoenolpyruvate/phosphate translocator, PPT
- PF3D7_0532300: Plasmodium exported protein (PHISTb), unknown function
- PF3D7_0532400: lysine-rich membrane-associated PHISTb protein
- PF3D7_0606900: glutaredoxin-like protein
- PF3D7_0607400: G-protein associated signal transduction protein, putative
- PF3D7_0608800: ornithine aminotransferase
- PF3D7_0609000: nucleoporin nup637, putative
- PF3D7_0609800: palmitoyltransferase, putative
- PF3D7_0610400: histone H3
- PF3D7_0613700: syntaxin binding protein, putative
- PF3D7_0614300: major facilitator superfamily-related transporter, MFR1
- PF3D7_0614500: 60S ribosomal protein L19
- PF3D7_0617200: bfr1 domain-containing protein, putative
- PF3D7_0617800: histone H2A
- PF3D7_0617900: histone H3 variant
- PF3D7_0618000: conserved Plasmodium membrane protein, unknown function
- PF3D7_0619000: fpl domain-containing protein, putative
- PF3D7_0619400: cell division cycle protein 48 homologue, putative
- PF3D7_0621200: pyridoxine biosynthesis protein PDX1
- PF3D7_0624000: hexokinase
- PF3D7_0626800: pyruvate kinase
- PF3D7_0627300: E3 ubiquitin-protein ligase RNF5, putative
- PF3D7_0627500: protein DJ-1
- PF3D7_0628300: choline/ethanolaminephosphotransferase, putative
- PF3D7_0629200: DnaJ protein, putative
- PF3D7_0629800: cullin-2, putative
- PF3D7_0702400: small exported membrane protein 1
- PF3D7_0702500: Plasmodium exported protein, unknown function
- PF3D7_0704800: protein phosphatase ppm12, putative
- PF3D7_0705400: DNA replication licensing factor MCM7
- PF3D7_0705700: 40S ribosomal protein S29, putative
- PF3D7_0707700: E3 ubiquitin-protein ligase, putative
- PF3D7_0708400: heat shock protein 90
- PF3D7_0709000: chloroquine resistance transporter
- PF3D7_0709700: monoglyceride lipase
- PF3D7_0710600: 60S ribosomal protein L34
- PF3D7_0714000: histone H2B variant
- PF3D7_0715800: drug/metabolite transporter dmt1, putative, DMT1
- PF3D7_0716800: eukaryotic translation initiation factor 3 subunit I, putative
- PF3D7_0721400: rhoptry protein, putative
- PF3D7_0722400: OBG-like ATPase 1, putative
- PF3D7_0730300: AP2 domain transcription factor AP2-L, putative
- PF3D7_0730400: imp1-like protein, putative
- PF3D7_0731300: Plasmodium exported protein (PHISTb), unknown function
- PF3D7_0731600: acyl-CoA synthetase
- PF3D7_0801000: Plasmodium exported protein PHISTc
- PF3D7_0801800: mannose-6-phosphate isomerase, putative
- PF3D7_0802000: glutamate dehydrogenase, putative
- PF3D7_0802200: 1-cys peroxiredoxin
- PF3D7_0803700: tubulin gamma chain
- PF3D7_0803800: proteasome subunit beta type-4
- PF3D7_0806500: DnaJ protein, putative
- PF3D7_0806800: v-type proton atpase subunit a, putative
- PF3D7_0807300: ras-related protein Rab-18
- PF3D7_0807800: 26S proteasome regulatory subunit RPN10, putative
- PF3D7_0810300: protein phosphatase PPM5, putative
- PF3D7_0811000: cullin-1, putative
- PF3D7_0811400: conserved protein, unknown function
- PF3D7_0812400: karyopherin alpha
- PF3D7_0812500: RNA-binding protein, putative
- PF3D7_0813100: conserved Plasmodium protein, unknown function
- PF3D7_0813300: npl domain-containing protein, putative
- PF3D7_0813900: 40S ribosomal protein S16, putative
- PF3D7_0814000: 60S ribosomal protein L13-2, putative
- PF3D7_0814200: DNA/RNA-binding protein Alba 1
- PF3D7_0814500: amine oxidase
- PF3D7_0814900: superoxide dismutase [Fe]
- PF3D7_0815200: importin beta, putative
- PF3D7_0817500: histidine triad nucleotide-binding protein 1
- PF3D7_0817700: rhoptry neck protein 5
- PF3D7_0817900: high mobility group protein B2
- PF3D7_0818200: 14-3-3 protein
- PF3D7_0818500: zinc finger protein, putative
- PF3D7_0818900: PfHsp70-1
- PF3D7_0819500: conserved protein, unknown function
- PF3D7_0819600: Ubiquitin-like domain
- PF3D7_0823800: DnaJ protein, putative
- PF3D7_0825300: SAYSVFN domain-containing protein, putative
- PF3D7_0826100: HECT-like E3 ubiquitin ligase, putative
- PF3D7_0826700: receptor for activated c kinase
- PF3D7_0828300: conserved Plasmodium protein, unknown function
- PF3D7_0831200: DnaJ protein, putative
- PF3D7_0831400: Plasmodium exported protein, unknown function
- PF3D7_0831700: PfHsp70-x
- PF3D7_0903100: protein RER1, putative
- PF3D7_0903400: ATP-dependent RNA helicase ddx60, putative
- PF3D7_0903600: conserved Plasmodium protein, unknown function
- PF3D7_0903700: alpha tubulin 1
- PF3D7_0904800: replication protein A1, small fragment
- PF3D7_0904900: copper-transporting ATPase
- PF3D7_0908000: plasma membrane protein 1, putative
- PF3D7_0911100: start domain-containing protein, putative
- PF3D7_0913200: elongation factor 1-beta
- PF3D7_0914600: transcription elongation factor 1, putative
- PF3D7_0914700: apicomplexan amino acid transporter apiat2, putative
- PF3D7_0915400: ATP-dependent 6-phosphofructokinase
- PF3D7_0916700: RNA-binding protein musashi, putative
- PF3D7_0917300: conserved protein, unknown function
- PF3D7_0917900: PfHsp70-2
- PF3D7_0918700: conserved Plasmodium protein, unknown function
- PF3D7_0919100: DnaJ protein, putative
- PF3D7_0920500: ADP-ribosylation factor, putative
- PF3D7_0920800: inosine-5'-monophosphate dehydrogenase
- PF3D7_0922200: S-adenosylmethionine synthetase
- PF3D7_0922500: phosphoglycerate kinase
- PF3D7_0923900: polyadenylate-binding protein 2, putative
- PF3D7_0924400: conserved Plasmodium protein, unknown function
- PF3D7_0925700: histone deacetylase 1
- PF3D7_0925900: lipocalin, lcn
- PF3D7_0926600: conserved Plasmodium membrane protein, unknown function
- PF3D7_0929400: high molecular weight rhoptry protein 2
- PF3D7_0931400: pub domain-containing protein, putative
- PF3D7_0932000: conserved Plasmodium protein, unknown function
- PF3D7_0932100: protein MAM3, putative
- PF3D7_0934700: UBX domain, putative
- PF3D7_0934800: cAMP-dependent protein kinase catalytic subunit
- PF3D7_0935900: ring-exported protein 1
- PF3D7_0936800: Plasmodium exported protein (PHISTc), unknown function
- PF3D7_1001600: exported lipase 2
- PF3D7_1002700: conserved Plasmodium protein, unknown function
- PF3D7_1002900: conserved Plasmodium protein, unknown function
- PF3D7_1003500: 40S ribosomal protein S20e, putative
- PF3D7_1003600: inner membrane complex protein 1c, putative
- PF3D7_1004300: E3 ubiquitin-protein ligase, putative
- PF3D7_1006800: G-strand-binding protein 2
- PF3D7_1008400: 26S protease regulatory subunit 4, putative
- PF3D7_1008700: tubulin beta chain
- PF3D7_1010200: DNA2/NAM7 helicase, putative
- PF3D7_1010300: succinate dehydrogenase subunit 4, putative
- PF3D7_1011400: proteasome subunit beta type-5
- PF3D7_1011700: DNA repair protein RAD23, putative
- PF3D7_1011800: PRE-binding protein
- PF3D7_1012400: hypoxanthine-guanine phosphoribosyltransferase
- PF3D7_1012600: GMP synthase [glutamine-hydrolyzing]
- PF3D7_1015900: enolase
- PF3D7_1016300: glycophorin binding protein
- PF3D7_1016400: serine/threonine protein kinase, FIKK family
- PF3D7_1017500: myosin essential light chain ELC
- PF3D7_1018300: peptidase, putative
- PF3D7_1019000: eukaryotic translation initiation factor subunit eIF2A, putative
- PF3D7_1019900: autophagy-related protein 8
- PF3D7_1020900: ADP-ribosylation factor 1
- PF3D7_1022700: phospholipid scramblase, plscr
- PF3D7_1023000: conserved Plasmodium membrane protein, unknown function
- PF3D7_1024800: exported protein 3
- PF3D7_1025900: conserved protein, unknown function
- PF3D7_1026600: Armadillo-type fold
- PF3D7_1027300: peroxiredoxin merozoite capping protein 1
- PF3D7_1027700: centrin-3
- PF3D7_1028200: ring zinc finger protein, putative
- PF3D7_1029600: adenosine deaminase
- PF3D7_1031700: protein phosphatase inhibitor 3
- PF3D7_1034500: armadillo repeat protein, putative
- PF3D7_1036900: conserved Plasmodium protein, unknown function
- PF3D7_1037500: dynamin-like protein
- PF3D7_1038000: antigen UB05
- PF3D7_1102500: gametocyte exported protein 2 Plasmodium exported protein (PHISTb), unknown function
- PF3D7_1102800: early transcribed membrane protein 11.2
- PF3D7_1104100: syntaxin, Qa-SNARE family
- PF3D7_1104200: chromatin remodeling protein
- PF3D7_1104300: RNA poymerase III transcription initiatin factor B
- PF3D7_1105700: tRNA-splicing ligase RTCB
- PF3D7_1110100: conserved Plasmodium protein, unknown function
- PF3D7_1110400: RNA-binding protein, putative
- PF3D7_1111900: Josephin domain-containing protein, putative
- PF3D7_1113400: ubiquitin domain-containing protein DSK2, putative
- PF3D7_1115300: falcipain 2' cysteine proteinase falcipain 2b
- PF3D7_1115400: cysteine proteinase falcipain 3
- PF3D7_1115600: peptidyl-prolyl cis-trans isomerase
- PF3D7_1115700: cysteine proteinase falcipain 2a falcipain 2
- PF3D7_1115800: conserved Plasmodium protein, unknown function
- PF3D7_1116500: folate transporter 2 FT2
- PF3D7_1117700: GTP-binding nuclear protein RAN/TC4
- PF3D7_1119000: acyl-CoA-binding protein, putative
- PF3D7_1120100: phosphoglycerate mutase, putative
- PF3D7_1121100: conserved Plasmodium protein, unknown function
- PF3D7_1121600: parasitophorous vacuole membrane antigen QF 116 exported protein 1 circumsporozoite-related antigen
- PF3D7_1122300: conserved Plasmodium protein, unknown function
- PF3D7_1123900: 13 kda ribonucleoprotein-associated protein, putative
- PF3D7_1124600: ethanolamine kinase
- PF3D7_1125700
- PF3D7_1125800: kelch domain-containing protein, putative
- PF3D7_1126200: 40S ribosomal protein S18, putative
- PF3D7_1128100: prefoldin subunit 5, putative
- PF3D7_1128200: multiprotein bridging factor type 1, putative
- PF3D7_1129900: apicomplexan amino acid transporter apiat4
- PF3D7_1130200: 60S ribosomal protein P0
- PF3D7_1130400: 26S protease regulatory subunit 6A, putative
- PF3D7_1130700: structural maintenance of chromosomes protein 1, putative
- PF3D7_1132000: ubiquitin-like protein, putative
- PF3D7_1133400: apical membrane antigen 1
- PF3D7_1134800: coatomer subunit delta
- PF3D7_1135100: protein phosphatase PPM8, putative
- PF3D7_1136000: conserved Plasmodium protein, unknown function
- PF3D7_1138400: guanylyl cyclase alfa Gca
- PF3D7_1138500: protein phosphatase 2C protein phosphatase PPM2
- PF3D7_1140600: conserved Plasmodium protein, unknown function
- PF3D7_1142600: 60S ribosomal protein L35ae, putative
- PF3D7_1142700: methyltransferase, putative
- PF3D7_1144000: 40S ribosomal protein S21
- PF3D7_1144900: ras-related protein Rab-6
- PF3D7_1145400: dynamin-like protein
- PF3D7_1146000: ribosome assembly protein 4, putative
- PF3D7_1147900: peroxisome assembly protein 22, putative
- PF3D7_1202900: high mobility group protein B1
- PF3D7_1203700: nucleosome assembly protein
- PF3D7_1203900: ubiquitin-conjugating enzyme E2
- PF3D7_1205500: zinc finger protein, putative
- PF3D7_1205600: tetratricopeptide repeat protein, putative
- PF3D7_1205900: conserved protein, unknown function
- PF3D7_1206200: eukaryotic translation initiation factor 3 subunit C, putative
- PF3D7_1206800: conserved Plasmodium protein, unknown function
- PF3D7_1211800: polyubiquitin
- PF3D7_1211900: non-SERCA-type Ca2+ -transporting P-ATPase, ATP4
- PF3D7_1213600: dynein light chain 1, putative
- PF3D7_1213700: DNA-directed RNA polymerases I, II, and III subunit RPABC3, putative
- PF3D7_1213800: prolyl-tRNA synthetase proline--tRNA ligase
- PF3D7_1214900: conserved Plasmodium membrane protein, unknown function
- PF3D7_1215400: conserved Plasmodium protein, unknown function
- PF3D7_1216200: glycerol-3-phosphate dehydrogenase [NAD+], putative
- PF3D7_1219100: clathrin heavy chain, putative
- PF3D7_1221200: conserved Plasmodium protein, unknown function
- PF3D7_1222700: glideosome-associated protein 45
- PF3D7_1224300: polyadenylate-binding protein 1, putative
- PF3D7_1225800: ubiquitin-activating enzyme E1
- PF3D7_1229100: multidrug resistance-associated protein 2, MRP2
- PF3D7_1229400: macrophage migration inhibitory factor
- PF3D7_1229500: T-complex protein 1 subunit gamma
- PF3D7_1231100: ras-related protein Rab-2
- PF3D7_1233300: pentatricopeptide repeat domain-containing protein, putative
- PF3D7_1235600: serine hydroxymethyltransferase
- PF3D7_1236100: clustered-asparagine-rich protein
- PF3D7_1238000: COPI associated protein, putative
- PF3D7_1238100: calcyclin binding protein, putative
- PF3D7_1238600: sphingomyelin phosphodiesterase
- PF3D7_1238800: acyl-CoA synthetase
- PF3D7_1244600: ADP-ribosylation factor GTPase-activating protein 1, arfgap1
- PF3D7_1245900: ankyrin-repeat protein, putative
- PF3D7_1246200: actin I
- PF3D7_1246300: kelch13 interaction candidate kic4
- PF3D7_1248500: bax inhibitor 1, putative
- PF3D7_1248900: 26S protease regulatory subunit 8, putative
- PF3D7_1251200: coronin
- PF3D7_1301700: cx3cl1-binding protein 2, gametocyte exported protein 7, GEXP7
- PF3D7_1302000: EMP1-trafficking protein
- PF3D7_1302800: 40S ribosomal protein S7, putative
- PF3D7_1303200: SNARE protein, putative
- PF3D7_1304500: small heat shock protein, putative
- PF3D7_1306400: 26S protease regulatory subunit 10B, putative; 26S proteasome AAA-ATPase subunit RPT4, putative
- PF3D7_1309100: 60S ribosomal protein L24, putative
- PF3D7_1309300: U4/U6 small nuclear ribonucleoprotein PRP3, putative
- PF3D7_1310700: PhIL1-interacting protein PhIP
- PF3D7_1311500: 26S protease regulatory subunit 7, putative; 26S proteasome AAA-ATPase subunit RPT1, putative
- PF3D7_1311900: V-type proton ATPase catalytic subunit A
- PF3D7_1313000: ubiquitin-like protein nedd8 Get5
- PF3D7_1316600: CTP:phosphocholine cytidylyltransferase
- PF3D7_1317400: zinc finger protein, putative
- PF3D7_1318800: translocation protein SEC63
- PF3D7_1319100: ubiquitin carboxyl-terminal hydrolase mindy, putative
- PF3D7_1320600: ras-related protein Rab-11A
- PF3D7_1320700: conserved protein, unknown function
- PF3D7_1321400: palmitoyltransferase, putative
- PF3D7_1323100: 60S ribosomal protein L6, putative
- PF3D7_1323200: V-type proton ATPase subunit G, putative
- PF3D7_1323700: glideosome associated protein with multiple membrane spans 1
- PF3D7_1324900: L-lactate dehydrogenase
- PF3D7_1327300: conserved Plasmodium protein, unknown function
- PF3D7_1328500: alpha/beta-hydrolase, putative
- PF3D7_1330400: ER lumen protein retaining receptor 1, putative
- PF3D7_1331800: 60S ribosomal protein L23, putative
- PF3D7_1333000: 20 kDa chaperonin
- PF3D7_1333200: ubiquitin-activating enzyme
- PF3D7_1335100: merozoite surface protein 7
- PF3D7_1338200: 60s ribosomal protein l6, putative
- PF3D7_1340900: sodium-dependent phosphate transporter, PiT
- PF3D7_1341200: 60S ribosomal protein L18, putative
- PF3D7_1342000: 40S ribosomal protein S6
- PF3D7_1342600: myosin A
- PF3D7_1343000: phosphoethanolamine N-methyltransferase
- PF3D7_1344300: zinc finger protein, putative
- PF3D7_1344800: aspartate carbamoyltransferase
- PF3D7_1346100: protein transport protein SEC61 subunit alpha
- PF3D7_1346400: vps13 domain-containing protein, putativ
- PF3D7_1347200: nucleoside transporter 1, NT1
- PF3D7_1347700: ethanolamine-phosphate cytidylyltransferase
- PF3D7_1349700: peptidase, putative
- PF3D7_1351400: 60S ribosomal protein L17, putative
- PF3D7_1352500: thioredoxin-related protein, putative
- PF3D7_1353600: ER lumen protein retaining receptor
- PF3D7_1354200: phosphoinositide phosphatase sac1
- PF3D7_1356300: ubiquitin-conjugating enzyme E2, putative
- PF3D7_1357100: elongation factor 1-alpha
- PF3D7_1357800: T-complex protein 1 subunit delta, tcp-1-delta
- PF3D7_1357900: pyrroline-5-carboxylate reductase, putative
- PF3D7_1358200: RNA polymerase III transcription initiation factor B
- PF3D7_1358400: conserved Plasmodium protein, unknown function
- PF3D7_1358700: yop1-like protein, putative
- PF3D7_1358800: 40S ribosomal protein S15
- PF3D7_1360900: RNA-binding protein, putative
- PF3D7_1361100: protein transport protein Sec24A
- PF3D7_1361800: glideosome-associated connector
- PF3D7_1361900: proliferating cell nuclear antigen 1
- PF3D7_1362700: conserved Plasmodium protein, unknown function
- PF3D7_1363400: polyubiquitin binding protein, putative
- PF3D7_1365700: SNARE associated Golgi protein, putative
- PF3D7_1365900: ubiquitin-60S ribosomal protein L40
- PF3D7_1366800: phosphatidylserine synthase, putative
- PF3D7_1368100: 26S proteasome regulatory subunit RPN11, putative
- PF3D7_1368200: ABC transporter E family member 1, putative
- PF3D7_1401200: Plasmodium exported protein, unknown function
- PF3D7_1401400: early transcribed membrane protein 14.1
- PF3D7_1402500: ribosomal protein s27a, putative
- PF3D7_1404900: conserved Plasmodium protein, unknown function
- PF3D7_1407100: rRNA 2'-O-methyltransferase fibrillarin, putative
- PF3D7_1407800: plasmepsin IV
- PF3D7_1408000: plasmepsin II
- PF3D7_1409300: DNA damage-inducible protein 1
- PF3D7_1409400: conserved Plasmodium membrane protein, unknown function
- PF3D7_1409600: histidine phosphatase, putative
- PF3D7_1409800: CUGBP Elav-like family member 2
- PF3D7_1409900: cytidine diphosphate-diacylglycerol synthase
- PF3D7_1410400: rhoptry-associated protein 1
- PF3D7_1411200: rhomboid protease ROM8
- PF3D7_1412300: nuclear transport factor 2, putative
- PF3D7_1413700: De-etiolated protein 1, Det1
- PF3D7_1414000: 26S proteasome regulatory subunit RPN13, putative
- PF3D7_1414400: serine/threonine protein phosphatase PP1
- PF3D7_1416100: protein SEY1, putative
- PF3D7_1416500: NADP-specific glutamate dehydrogenase
- PF3D7_1417800: DNA replication licensing factor MCM2
- PF3D7_1418000: ubiquitin fusion degradation protein UFD1, putative
- PF3D7_1422500: ERAD-associated E3 ubiquitin-protein ligase HRD1
- PF3D7_1423300: serine/threonine protein phosphatase 7
- PF3D7_1424100: 60S ribosomal protein L5, putative
- PF3D7_1426000: 60S ribosomal protein L21
- PF3D7_1426200: protein arginine N-methyltransferase 1
- PF3D7_1434200: calmodulin
- PF3D7_1434300: Hsp70/Hsp90 organizing protein
- PF3D7_1435500: clathrin light chain, putative
- PF3D7_1436200: basal complex protein 1 BCP1
- PF3D7_1437200: ribonucleoside-diphosphate reductase large subunit, putative
- PF3D7_1437900: HSP40, subfamily A
- PF3D7_1438000: eukaryotic translation initiation factor eIF2A, putative
- PF3D7_1438100: secretory complex protein 62
- PF3D7_1438400: metacaspase-2
- PF3D7_1438900: thioredoxin peroxidase 1
- PF3D7_1439500: oocyst rupture protein 2, putative
- PF3D7_1439800: vesicle-associated membrane protein, putative
- PF3D7_1439900: triosephosphate isomerase
- PF3D7_1444300: 1-acyl-sn-glycerol-3-phosphate acyltransferase, putative
- PF3D7_1444800: fructose-bisphosphate aldolase
- PF3D7_1446300: conserved Plasmodium membrane protein, unknown function
- PF3D7_1447900: multidrug resistance protein 2, MDR2
- PF3D7_1448600: SNARE protein, putative
- PF3D7_1449200: conserved Plasmodium protein, unknown function
- PF3D7_1451100: elongation factor 2
- PF3D7_1452500: syntaxin-6, putative
- PF3D7_1454400: aminopeptidase P
- PF3D7_1455300: conserved Plasmodium protein, unknown function
- PF3D7_1456800: V-type H(+)-translocating pyrophosphatase, putative, VP1
- PF3D7_1457000: signal peptide peptidase
- PF3D7_1457200: thioredoxin 1
- PF3D7_1457500: vacuolar protein sorting-associated protein 4
- PF3D7_1457900: conserved Plasmodium protein, unknown function
- PF3D7_1458900: golgi apparatus membrane protein TVP23, putative
- PF3D7_1459400: conserved Plasmodium protein, unknown function
- PF3D7_1459800: bax inhibitor 1, putative
- PF3D7_1460600: inner membrane complex sub-compartment protein 3
- PF3D7_1462800: glyceraldehyde-3-phosphate dehydrogenase
- PF3D7_1463900: rhoptry neck protein 11, putative
- PF3D7_1464700: ATP synthase (C/AC39) subunit, putative
- PF3D7_1465900: 40S ribosomal protein S3
- PF3D7_1466300: 26S proteasome regulatory subunit RPN2, putative
- PF3D7_1468100: MORC family protein
- PF3D7_1470900: proteasome subunit beta type-2, putative
- PF3D7_1471100: exported protein 2
- PF3D7_1471400: diacylglycerol kinase, putative
- PF3D7_1472900: dihydroorotase, putative
- PF3D7_1473200: DnaJ protein, putative
- PF3D7_1476300: Plasmodium exported protein (PHISTb), unknown function
- PF3D7_1477500: Plasmodium exported protein (PHISTb), unknown function
- PF3D7_1478600: EMP1-trafficking protein

The pathway described above is: Plasmodium ubiquitin-protein conjugates

Category: Biochemistry > Post-translational - Ubiquitin-dependent processes
